Chorismate biosynthesis in Bifidobacterium animalis subsp. lactis (strain AD011)

Class: Metabolic intermediate biosynthesis

Sub-pathway: chorismate from D-erythrose 4-phosphate and phosphoenolpyruvate
Step 7 of 7: Chorismate synthase, gene aroC (BLA_1449), UniProt B8DUQ4, EC 4.2.3.5
  5-O-(1-carboxyvinyl)-3-phosphoshikimate = chorismate + phosphate [RHEA:21020]
  Cofactors: FMNH2
  Function: Catalyzes the anti-1,4-elimination of the C-3 phosphate and the C-6 proR hydrogen from 5-enolpyruvylshikimate-3-phosphate (EPSP) to yield chorismate, which is the branch point compound that serves as the starting substrate for the three terminal pathways of aromatic amino acid biosynthesis. This reaction introduces a second double bond into the aromatic ring system.
  Evidence for the pathway: by sequence model
